Monocrotaline
Sus scrofa, Comparative Toxicogenomics Database, MeSH D016686

Monocrotaline results in increased expression of mRNA:
- ODC1 (PMID 9812344)
- TNC (PMID 9251245)

Monocrotaline results in increased activity of protein:
- ODC1 (PMID 9812344)

Interactions in context:
- 1,3-dimethylthiourea inhibits the reaction [Monocrotaline results in increased expression of TNC mRNA] (PMID 9251245)
